# Pulmonary alveolar proteinosis, congenital
Organism: Homo sapiens
Source: DisGeNet, disease

Members (2):
1. CSF2RA, CSF2RB